FGF12 (Homo sapiens): relations recorded in Comparative Toxicogenomics Database
This database curates links between chemicals and genes. Its gene-to-gene pairs are inferred by rule, often only because both genes are linked to the same chemical, so the cited papers may not show a direct effect.

FGF12 has its expression controlled by NOG [PMID 27188386].
FGF12 is affected by (-)-epigallocatechin 3-gallate [PMID 22079256]; Aflatoxin B2 alpha [PMID 30157460]; Arsenic [PMID 24675094]; Arsenic Trioxide [PMID 22521957]; Copper [PMID 30911355]; N(alpha)-methyl-L-tryptophan [PMID 31054353]; N-Nitrosopyrrolidine [PMID 32234424]; Nor-9-carboxy-delta9-THC [PMID 30521419]; O-methyleugenol [PMID 32234424]; Resveratrol [PMID 23557933]; aflatoxin B1 [PMID 22100608, 27153756, 30157460, 32234424]; all-trans-retinoic acid [PMID 17045167]; aristolochic acid A [PMID 33212167]; arsenite(3-) [PMID 23974009]; benzo[a]pyrene [PMID 22228805, 27901495, 32234424]; benzo[e]pyrene [PMID 30157460]; bisphenol A [PMID 31601247]; chelator [PMID 30911355]; dorsomorphin [PMID 27188386]; doxorubicin [PMID 29803840, 30031762]; fonofos [PMID 22847954]; fulvestrant [PMID 31601247]; kojic acid [PMID 16595896]; lead(0) [PMID 28903495]; methapyrilene [PMID 30157460].
FGF12 is affected by methotrexate [PMID 17400583]; methylmercury chloride [PMID 28001369]; parathion [PMID 22847954]; phenylmercury acetate [PMID 26272509]; potassium chromate [PMID 22079256]; sodium arsenite [PMID 28589171]; sunitinib [PMID 31533062]; terbufos [PMID 22847954]; trichostatin A [PMID 27188386]; valproic acid [PMID 17292431, 23179753, 25979313, 27188386].